SynGO synapse annotation of Ddn
Organism: Rattus norvegicus
Type: Gene Ontology causal activity model
Rationale: "Transmission electron microscopy confirmed dendrin immunoreactivity in the dorsal horn neurons of the SC from M-SH-C rats, by using immunogold staining. As expected, gold particles were found in the postsynaptic area as well as in the neuronal soma and nucleus. It seems that the immunoreaction was distributed randomly throughout the neuronal soma and nucleus. Although less numerous, the gold particles were found in the presynaptic area and axon terminals confirming the immunoreactivity for dendrin in these areas as well. The immunoreaction in these areas usually was distributed near the presynaptic membrane close to synaptic vesicles and mitochondria (Fig. 7)". Experimental description: Result section: "Transmission electron microscopy confirmed dendrin immunoreactivity in the dorsal horn neurons of the SC from M-SH-C rats, by using immunogold staining." antibody; anti-dendrin antibody (1:500, AB15299-I, EMD Millipore, Temecula, USA)
Gene products: Ddn

Annotated activities:
1. activity of Ddn [PMID 33524899]
   occurs in: postsynapse (part of spinal cord) [PMID 33524899]